dTDP-β-L-megosamine biosynthesis

Source: MetaCyc pathway diagram

Processes:
1. dTTP + α-D-glucopyranose 1-phosphate + H+ <=> dTDP-α-D-glucose + diphosphate
   catalysed by: RmlA; OleS; MtmD; JadQ; glucose-1-phosphate thymidylyltransferase; RfbA (needs or is activated by Mg2+) (inhibited by dTDP-α-D-glucose, diphosphate, UDP-D-glucose, dTDP-β-L-rhamnose); NovV; DnmL; RffH; MegL; GerD; Gtt; RfbA
2. dTDP-α-D-glucose => H2O + dTDP-4-dehydro-6-deoxy-α-D-glucopyranose
   catalysed by: MegM; dTDP-glucose-4,6-dehydratase; RavE; RfbB (needs or is activated by NAD+) (inhibited by TDP-6-deoxy-D-glucose, R'C(R)SH); RmlB; DnmM; Gdh (needs or is activated by NAD+); RffG; Gdh (needs or is activated by NAD+) (inhibited by dTDP, dTTP); OleE; MtmE; NovT; JadT; DesIV; dTDP-glucose 4,6-dehydratase; GerE
3. dTDP-4-dehydro-6-deoxy-α-D-glucopyranose => dTDP-2,6-dideoxy-D-glycero-hex-2-enos-4-ulose + H2O + H+
   catalysed by: SACE_0717; OleV; EvaA; JadO; MegT; SpnO; MtmV
4. H+ + dTDP-2,6-dideoxy-D-glycero-hex-2-enos-4-ulose => dTDP-3,4-didehydro-2,6-dideoxy-α-D-glucose
5. glu + dTDP-3,4-didehydro-2,6-dideoxy-α-D-glucose => 2-oxoglutarate + dTDP-3-amino-4-dehydro-2,3,6-trideoxy-α-D-glucose
   catalysed by: EvaB; dTDP-2,6-dideoxy-D-glycero-hex-2-enos-4-ulose transaminase
6. 2 SAM + dTDP-3-amino-4-dehydro-2,3,6-trideoxy-α-D-glucose => 2 H+ + 2 SAH + dTDP-3-N,N-dimethylamino-4-oxo-2,3,6-trideoxy-α-D-glucose
   catalysed by: dTDP-3-amino-4-oxo-2,3,6-trideoxy-α-D-glucose N,N-dimethyltransferase
7. dTDP-3-N,N-dimethylamino-4-oxo-2,3,6-trideoxy-α-D-glucose => dTDP-3-N,N-dimethylamino-4-oxo-2,3,6-trideoxy-α-L-glucose
   catalysed by: dTDP-3-N,N-dimethylamino-4-oxo-2,3,6-trideoxy-α-D-glucose 5-epimerase
8. dTDP-3-N,N-dimethylamino-4-oxo-2,3,6-trideoxy-α-L-glucose + H+ + NADPH => dTDP-L-megosamine + NADP+
   catalysed by: dTDP-3-N,N-dimethylamino-4-oxo-2,3,6-trideoxy-α-L-glucose 4-ketoreductase

Identifier: PWY-7104
